HEM15 (SGD:S000005702)
Organism: Saccharomyces cerevisiae S288C
Type: Gene Ontology causal activity model

Annotated activities:
- HEM15 acts in heme biosynthetic process [PMID 7035824]
- HEM15 has protoporphyrin ferrochelatase activity [PMID 2185242]
Other statements:
- HEM15 (located in mitochondrial inner membrane) [PMID 7629135]
- HEM15 (located in mitochondrion) [PMID 24769239]